# Triosephosphate isomerase (gene TPIA, UniProt Q1J7N3, HMDBP13026); also called TIM, TPI, Triose-phosphate isomerase

Organism: Streptococcus pyogenes MGAS10750
EC: 5.3.1.1
Specific function: Involved in the gluconeogenesis. Catalyzes stereospecifically the conversion of dihydroxyacetone phosphate (DHAP) to D-glyceraldehyde-3-phosphate (G3P).
Domains: TIM (PF00121)

## Reactions
Glyceraldehyde 3-phosphate = Dihydroxyacetone phosphate (experimental data; R01015)

## Pathways
Biosynthesis of amino acids (map01230); Biosynthesis of secondary metabolites (map01110); Carbon metabolism (map01200); Fructose and mannose metabolism (map00051); gluconeogenesis; glycolysis; Glycolysis / Gluconeogenesis (map00010); Inositol phosphate metabolism (map00562); Microbial metabolism in diverse environments (map01120)

## Gene Ontology
Biological process: gluconeogenesis; glycolysis
Cellular component: cytoplasm
Molecular function: triose-phosphate isomerase activity

## References
PMID 16636287